Sphingosyl-phosphocholine (cpd02284) in ModelSEED biochemistry

formula C23H50N2O5P, charge 1, mass 465.0; SMILES CCCCCCCCCCCCC/C=C/[C@@H](O)[C@@H]([NH3+])COP(=O)([O-])OCC[N+](C)(C)C; InChIKey JLVSPVFPBBFMBE-HXSWCURESA-O

Synonyms: (2S,3R,4E)-2-azaniumyl-3-hydroxyoctadec-4-en-1-yl 2-(trimethylazaniumyl)ethyl phosphate; sphing-4-enine-phosphocholine; sphingosylphosphorylcholine; sphingosylphosphorylcholine(1+)

KEGG C03640; MetaCyc CPD-481; ChEBI 58906

Formed in:
- CDPcholine + Sphingoid <=> CMP + H+ + Sphingosyl-phosphocholine (rxn01414, EC 2.7.8.10)
- H2O + Sphingomyelins <=> Sphingosyl-phosphocholine + Fatty-Acids (rxn22785, EC 3.5.1.109)
- H2O + H+ + Sphingomyelin <=> Sphingosyl-phosphocholine + Fatty-Acids (rxn46404)
- H2O + H+ + Sphingomyelin <=> Sphingosyl-phosphocholine + a carboxylate (rxn49976)
Consumed in:
- Sphingosyl-phosphocholine + Acyl-CoA <=> CoA + H+ + Sphingomyelin (rxn06178, EC 2.3.1.24)
- H2O + Sphingosyl-phosphocholine => H+ + Choline + Sphingosine 1-phosphate (rxn50904)
- H2O + Sphingosyl-phosphocholine => H+ + Sphingoid + Phosphocholine (rxn51316)